A KEGG ortholog group

[Pathways]
  Cadherin signaling (map04519)

[Diseases]
  Deafness, autosomal recessive (H00605)
  Usher syndrome (H00779)
  Pituitary adenomas (H01102)
  Cushing syndrome (H01431)
  Bilateral sudden sensorineural hearing loss (H01705)

[Functional classification]
  KEGG Orthology (KO) > Brite Hierarchies > Protein families: signaling and cellular processes > Cilium and associated proteins
  KEGG Orthology (KO) > Brite Hierarchies > Protein families: signaling and cellular processes > Cell adhesion molecules
  Cilium and associated proteins > Primary cilia and associated proteins > USH complex and associated proteins
  Cell adhesion molecules > Cadherins > Major cadherins

Name of this ortholog: cadherin 23
KEGG ortholog K06813
Symbol: CDH23, USH1D

[Genes in model organisms]
  Homo sapiens (human): CDH23
  Mus musculus (house mouse): Cdh23
  Rattus norvegicus (rat): Cdh23
  Danio rerio (zebrafish): cdh23

[References]
  Di Palma F et al. Mutations in Cdh23, encoding a new type of cadherin, cause stereocilia disorganization in waltzer, the mouse model for Usher syndrome type 1D. Nat Genet 27:103-7 (2001) doi:10.1038/83660
